Organism: Homo sapiens

Regulation collected from pathway and interaction resources:
- FOXP3 (Forkhead box protein P3) regulates transcription of [this gene product] [HTRIdb; PMID 20554955]

Intercellular roles and location: ecm, intracellular, transmembrane

Target: CFAP43
Identifier: Q8NDM7
Protein name: Cilia- and flagella-associated protein 43